Relations of Homo sapiens TLK1 in Comparative Toxicogenomics Database, through Pathway Commons
Pathway Commons computed the links between genes from records about chemicals. Many just mean that two genes share a chemical or a treatment in the cited papers.

TLK1 has its expression controlled by CYP3A4 [PMID 33884520]; NOG [PMID 27188386].
TLK1 has its state changed by AQP7 [PMID 11972053, 32406909]; AQP9 [PMID 11972053, 19341753, 32406909]; AS3MT [PMID 28537708, 32406909]; CTSL [PMID 23968587, 32406909]; GSTO1 [PMID 16930657, 32406909]; PNP [PMID 12928150, 19248796, 32406909]; SLCO1B1 [PMID 16479312, 32406909].
TLK1 is affected by FR900359 [PMID 37730182]; Gold [PMID 29705079]; aflatoxin B1 [PMID 27153756]; aristolochic acid A [PMID 33212167]; arsenite(3-) [PMID 32406909]; benzo[a]pyrene [PMID 27901495]; benzo[a]pyrene diol epoxide I [PMID 19150397]; bisphenol A [PMID 29275510, 30816183]; butanal [PMID 26079696]; caffeine [PMID 35688186]; cyclosporin A [PMID 20106945, 27989131]; dorsomorphin [PMID 27188386]; doxorubicin [PMID 29803840]; formaldehyde [PMID 23649840]; fulvestrant [PMID 31601247]; geldanamycin [PMID 26705709]; lipopolysaccharide [PMID 36052886]; paracetamol [PMID 21420995, 22230336, 33387578]; perfluorooctane-1-sulfonic acid [PMID 27153767]; quercetin [PMID 21632981]; trichostatin A [PMID 24935251, 26272509, 27188386, 28542535]; uranium atom [PMID 15672453]; valproic acid [PMID 22083351, 23179753, 24383497, 24935251, 25979313, 26272509 and 2 more]; vorinostat [PMID 22083351].
TLK1 is in a complex with G3BP1.